Pathway figure: Expression Profiles of the RNAs Encoding Enzymes of Met Metabolism.The REI of the Met metabolism genes represented on the arrays is mapped onto a representation of the pathways of Met metabolism
Paper: Gene Expression Profiles of Blumeria graminis Indicate Dynamic Changes to Primary Metabolism during Development of an Obligate Biotrophic Pathogen. Maike Both, et al. Plant Cell. 2005 Jul;17(7):2107-2122. PMC1167555, F7
Text mining of the figure suggests these Homo sapiens genes: MYC, ALYREF

Caption: Expression Profiles of the RNAs Encoding Enzymes of Met Metabolism.The REI of the Met metabolism genes represented on the arrays is mapped onto a representation of the pathways of Met metabolism. Three enzymes that are involved in the cycle of active methyl groups are shown on the left. Two other genes encoding enzymes on the pathway of Met synthesis are shown on the right. Each value represents the mean and standard deviation of three independent replicate experiments for each stage and all cDNAs on the arrays that encode the same enzyme.
